# biliverdin reductase
EC 1.3.1.24
Class: Oxidoreductases > Acting on the CH-CH group of donors > With NAD+ or NADP+ as acceptor
Systematic name: bilirubin:NAD(P)+ oxidoreductase

Reaction:
- bilirubin + NAD(P)+ = biliverdin + NAD(P)H + H+

Reactions in KEGG:
- Bilirubin + NAD+ <=> Biliverdin + NADH + H+ (R02391)
- Bilirubin + NADP+ <=> Biliverdin + NADPH + H+ (R02393)

Substrates:
- bilirubin; NAD+; NADP+

Products:
- biliverdin; NADH; NADPH; H+

Pathways:
- Porphyrin metabolism (map00860)
- Metabolic pathways (map01100)
- Biosynthesis of secondary metabolites (map01110)

Orthologs:
- biliverdin reductase / flavin reductase (BLVRB, K05901): human BLVRB
- biliverdin reductase (BLVRA, bvdR, K00214): human BLVRA

History:
- EC 1.3.1.24 created 1972

References:
- Singleton JW and Laster L. Biliverdin reductase of guinea pig liver. J Biol Chem 240:4780-9 (1965) PMID:4378982
